EC 3.4.17.19: Carboxypeptidase Taq (BRENDA)
Reaction: Release of a C-terminal amino acid with broad specificity, except for -Pro
Class: Hydrolases > Acting on peptide bonds (peptidases) > Metallocarboxypeptidases
Synonyms: CPase, Carboxypeptidase TAQ, MCP-1

Protein in Thermus aquaticus: YT-1 [Lee 1994, Lee 1992]; studied in [Lee 1996]; P42663 [Yu 2014]
Substrates and products in Thermus aquaticus: Carbobenzoxy-Phe-Tyr + H2O -> Carbobenzoxy-Phe + Tyr [Lee 1994]; Carbobenzoxy-Gly-Ala + H2O -> Carbobenzoxy-Gly + Ala [Lee 1992]; Carbobenzoxy-Gly-Leu + H2O -> Carbobenzoxy-Gly + Leu [Lee 1992]; Carbobenzoxy-Gly-Phe + H2O -> Carbobenzoxy-Gly + Phe [Lee 1992]; Carbobenzoxy-Gly-Pro-Leu-Gly + H2O -> Carbobenzoxy-Gly-Pro-Leu + Gly [Lee 1992]; Carbobenzoxy-Gly-Val + H2O -> Carbobenzoxy-Gly + Val [Lee 1992]; enzyme releases amino acids sequentially from the C-terminus, broad substrate specificity, although proline at the C-terminus of peptides is not cleaved [Lee 1992]; the active site possesses the motif His-Glu-X-X-His [Lee 1996]
Metals and ions in Thermus aquaticus: Zinc (one enzyme molecule contains one tightly bound zinc ion) [Lee 1994]; Ca2+ (50% of the activation with Co2+) [Lee 1992]; Co2+ (dependent on) [Lee 1992]; Zinc (dependent on) [Lee 1996]; Zinc (zinc contents of mutant enzymes) [Lee 1996]
Inhibitors (-) in Thermus aquaticus: Metal chelating reagents [Lee 1994, Lee 1992]; 1,10-phenanthroline [Lee 1992]; EDTA [Lee 1992]; guanidine hydrochloride [Lee 1992]; SDS [Lee 1992]
Subunits in Thermus aquaticus: monomer (1 * 56000, Thermus aquaticus, SDS-PAGE) [Lee 1992]
Molecular weight in Thermus aquaticus: 56210 Da (Thermus aquaticus, calculation from nucleotide sequence) [Lee 1994]; 56000 Da (1 * 56000, Thermus aquaticus, SDS-PAGE) [Lee 1992]; 58000 Da (Thermus aquaticus, gel filtration) [Lee 1992]
pH optimum in Thermus aquaticus: 8 [Lee 1992]; 7.5 [Yu 2014]
pH range in Thermus aquaticus: 6-8.5 (pH 6: about 35% of activity maximum, pH 8.5: about 85% of activity maximum) [Lee 1992]
Temperature optimum in Thermus aquaticus: 80 °C [Lee 1992]; 75 °C [Yu 2014]
Temperature range in Thermus aquaticus: 30-90 °C (30°C: less than 30% of activity maximum, 90°C: more than 90% of activity maximum) [Lee 1992]
pH stability in Thermus aquaticus: 7-9 (25°C, 5 h, stable) [Lee 1992]; 7-10 (4°C, 18 h, stable) [Lee 1992]
Thermal stability in Thermus aquaticus: high thermostability is independent of Co2+ [Lee 1992]; 4 °C (pH 7-10, 18 h, stable) [Lee 1992]; 25 °C (pH 7-9, 5 h, stable) [Lee 1992]; 80 °C (5 h, 10% loss of activity) [Lee 1992]; 90 °C (5 h, about 80% loss of activity) [Lee 1992]
Storage in Thermus aquaticus: -20°C [Lee 1992]
Cloning in Thermus aquaticus: expression in Escherichia coli [Lee 1994]; expression in Pichia pastoris GS115 [Yu 2014]
Application in Thermus aquaticus: synthesis (expression of enzyme gene optimized for the Pichia pastoris codon usage and secretory expression. System is applicable for large-scale preparation of enzyme) [Yu 2014]
Names used in Thermus aquaticus: CPase [Yu 2014]

Protein in Trypanosoma cruzi: mcar-1 (Q6ZXC0) [Niemirowicz 2007]
Substrates and products in Trypanosoma cruzi: MCP-1 acts best on substrates having a basic amino acid at P1' position. Activity is very low with hydrophobic C-terminal residues [Niemirowicz 2007]; N-(3-[2-furyl]acryloyl)-Ala-Lys + H2O -> ? [Niemirowicz 2007]; N-(3-[2-furyl]acryloyl)-Phe-Phe + H2O -> ? [Niemirowicz 2007]
Inhibitors (-) in Trypanosoma cruzi: Ca2+ (at 1 mM 92.2% activity relative to control) [Niemirowicz 2007]; Co2+ (at 0.01 mM 59.7% activity relative to control) [Niemirowicz 2007]; EDTA (10 mM strongly inhibits) [Niemirowicz 2007]; Mg2+ (at 1 mM 88% activity relative to control) [Niemirowicz 2007]; Mn2+ (at 0.1 mM 76% activity relative to control) [Niemirowicz 2007]; PMSF at 2 mM and E-64 at 0.001 mM have no effect on activity [Niemirowicz 2007]; Ni2+ (at 0.01 mM 44.6% activity relative to control) [Niemirowicz 2007]; o-phenanthroline (1 mM strongly inhibits) [Niemirowicz 2007]; Zn2+ (at 0.01 mM 8.98% activity relative to control) [Niemirowicz 2007]
KM in Trypanosoma cruzi: 0.073 mM for N-(3-[2-furyl]acryloyl)-Phe-Phe (in the presence of Co2+) [Niemirowicz 2007]; 0.166 mM for N-(3-[2-furyl]acryloyl)-Ala-Lys (in the absence of Co2+) [Niemirowicz 2007]; 0.169 mM for N-(3-[2-furyl]acryloyl)-Ala-Lys (in the presence of Co2+) [Niemirowicz 2007]
kcat in Trypanosoma cruzi: 0.7 s-1 for N-(3-[2-furyl]acryloyl)-Phe-Phe (in the presence of Co2+) [Niemirowicz 2007]; 5.7 s-1 for N-(3-[2-furyl]acryloyl)-Ala-Lys (in the presence of Co2+) [Niemirowicz 2007]; 20 s-1 for N-(3-[2-furyl]acryloyl)-Ala-Lys (in the absence of Co2+) [Niemirowicz 2007]
Specific activity in Trypanosoma cruzi: 4.2 µmol/min/mg (cell-free extract) [Niemirowicz 2007]; 85 µmol/min/mg (20.4fold purified enzyme) [Niemirowicz 2007]
Localisation in Trypanosoma cruzi: cytosol [Niemirowicz 2007]
Source tissue in Trypanosoma cruzi: amastigote [Niemirowicz 2007]; epimastigote [Niemirowicz 2007]; present in all life cycle stages [Niemirowicz 2007]; trypomastigote (cell-derived and metacylic trypomastigotes) [Niemirowicz 2007]
Subunits in Trypanosoma cruzi: x * 57700, sequence analysis, x * 59000, Western blot analysis [Niemirowicz 2007]
Molecular weight in Trypanosoma cruzi: 57700 Da (x * 57700, sequence analysis, x * 59000, Western blot analysis) [Niemirowicz 2007]; 59000 Da (x * 57700, sequence analysis, x * 59000, Western blot analysis) [Niemirowicz 2007]; 128000 Da (gel filtration) [Niemirowicz 2007]
pH optimum in Trypanosoma cruzi: 6.2 [Niemirowicz 2007]
pH range in Trypanosoma cruzi: 6.2-7.3 [Niemirowicz 2007]
Thermal stability in Trypanosoma cruzi: residual activity after 5 min of incubation at 50°C is 21.4%, the enzyme is not thermostable [Niemirowicz 2007]
Cloning in Trypanosoma cruzi: expressed in Escherichia coli XL1 Blue cells as catalytically active poly-His-tagged recombinant enzyme. GST-fusion proteins expressed in Escherichia coli BL21 Codon Plus (DE3) cells [Niemirowicz 2007]
Purification in Trypanosoma cruzi: gel filtration and two ion-exchange chromatography steps (Ni- and Co-NTA resin), 20.4fold purification and 32% recovery [Niemirowicz 2007]
Application in Trypanosoma cruzi: drug development (potential target for drug development) [Niemirowicz 2007]
Names used in Trypanosoma cruzi: MCP-1 [Niemirowicz 2007]

Protein in Thermus aquaticus YT-1: YT-1 [Lee 1994, Lee 1992]
Substrates and products in Thermus aquaticus YT-1: Carbobenzoxy-Phe-Tyr + H2O -> Carbobenzoxy-Phe + Tyr [Lee 1994]; Carbobenzoxy-Gly-Ala + H2O -> Carbobenzoxy-Gly + Ala [Lee 1992]; Carbobenzoxy-Gly-Leu + H2O -> Carbobenzoxy-Gly + Leu [Lee 1992]; Carbobenzoxy-Gly-Phe + H2O -> Carbobenzoxy-Gly + Phe [Lee 1992]; Carbobenzoxy-Gly-Val + H2O -> Carbobenzoxy-Gly + Val [Lee 1992]; enzyme releases amino acids sequentially from the C-terminus, broad substrate specificity, although proline at the C-terminus of peptides is not cleaved [Lee 1992]

References:
[Lee 1994] Lee, S.H.; Taguchi, H.; Yoshimura, E.; Minagawa, E.; Kaminogawa, S.; Ohta, T.; Matsuzawa, H. Carboxypeptidase Taq, a thermostable zinc enzyme, from Thermus aquaticus YT-1: molecular cloning, sequencing, and expression of the encoding gene in Escherichia coli (1994), Biosci. Biotechnol. Biochem., 58, 1490-1495.
[Lee 1992] Lee, S.H.; Minagawa, E.; Taguchi, H.; Matsuzawa, H.; Ohta, T.; Kaminogawa, S.; Yamauchi, K. Purification and characterization of a thermostable carboxypeptidase (carboxypeptidase Taq) from Thermus aquaticus YT-1 (1992), Biosci. Biotechnol. Biochem., 56, 1839-1844.
[Lee 1996] Lee, S.H.; Taguchi, H.; Yoshimura, E.; Minagawa, E.; Kaminogawa, S.; Ohta, T.; Matsuzawa, H. The active site of carboxypeptidase Taq possesses the active-site motif His-Glu-X-X-His of zinc-dependent endopeptidases and aminopeptidases (1996), Protein Eng., 9, 467-469.
[Niemirowicz 2007] Niemirowicz, G.; Parussini, F.; Agueero, F.; Cazzulo, J.J. Two metallocarboxypeptidases from the protozoan Trypanosoma cruzi belong to the M32 family, found so far only in prokaryotes (2007), Biochem. J., 401, 399-410.
[Yu 2014] Yu, X.; Wang, X.; Zhong, X.; Tang, W.; Zhai, C.; Chen, W.; Ma, L. Expression of the thermostable carboxypeptidase Taq gene in Pichia pastoris GS115 (2014), Sheng Wu Gong Cheng Xue Bao, 30, 1791-1795.